EC 1.1.99.27: (R)-pantolactone dehydrogenase (flavin) (BRENDA)
Synonyms: (R)-Pantoyllactone dehydrogenase (flavin), 2-Dehydropantolactone reductase (flavin), 2-Dehydropantoyl-lactone reductase (flavin), dehydrogenase, L-(+)-pantoyllactone

Protein:
- Nocardia asteroides [Kataoka 1992]

Natural substrates and products:
- 1,2-propanediol induces the enzyme; Nocardia asteroides [Kataoka 1992]

Substrates and products:
- (R)-Pantolactone + (Fe(CN)6)3- -> 2-Dehydropantonolactone + Fe(CN)64-; Nocardia asteroides [Kataoka 1992]
- (R)-Pantolactone + 2,6-dichlorophenol-indophenol -> 2-Dehydropantonolactone + reduced 2,6-dichlorophenol-indophenol; Nocardia asteroides [Kataoka 1992]
- (R)-Pantolactone + indonitrotetrazolium -> 2-Dehydropantonolactone + reduced indonitrotetrazolium; Nocardia asteroides [Kataoka 1992]
- (R)-Pantolactone + medola blue -> 2-Dehydropantonolactone + reduced medola blue; Nocardia asteroides [Kataoka 1992]
- (R)-Pantolactone + nitrotetrazolium blue -> 2-Dehydropantonolactone + reduced nitrotetrazolium blue; Nocardia asteroides [Kataoka 1992]
- (R)-Pantolactone + phenazine methosulfate -> 2-Dehydropantonolactone + reduced phenazine methosulfate (highly specific for (R)-pantolactone); Nocardia asteroides [Kataoka 1992]

Cofactors:
- FMN (dependent on, noncovalently bound); Nocardia asteroides [Kataoka 1992]

Activators (+):
- Brij 35 (activates, maximal stimulation at 1.0%); Nocardia asteroides [Kataoka 1992]

Inhibitors (-):
- (R)-pantolactone; Nocardia asteroides [Kataoka 1992]
- 2-Dehydropantonolactone (20 mM); Nocardia asteroides [Kataoka 1992]
- 5,5'-dithiobis(2-nitrobenzoate) (1 mM, 47% inhibition); Nocardia asteroides [Kataoka 1992]
- Atebrin (1 mM, 32.6% inhibition); Nocardia asteroides [Kataoka 1992]
- Barbital (1 mM, 54.5% inhibition); Nocardia asteroides [Kataoka 1992]
- CoCl2 (1 mM, 24.4% inhibition); Nocardia asteroides [Kataoka 1992]
- Diphenylhydantoin (1 mM, 22.1% inhibition); Nocardia asteroides [Kataoka 1992]
- iodoacetate (1 mM, 17.4% inhibition); Nocardia asteroides [Kataoka 1992]
- MnCl2 (1 mM, 86.2% inhibition); Nocardia asteroides [Kataoka 1992]
- NaAsO2 (1 mM, 41% inhibition); Nocardia asteroides [Kataoka 1992]
- NaCN (1 mM, 51.9% inhibition); Nocardia asteroides [Kataoka 1992]
- NaF (1 mM, 27.3% inhibition); Nocardia asteroides [Kataoka 1992]
- NaN3 (1 mM, 9.1% inhibition); Nocardia asteroides [Kataoka 1992]
- NEM (1 mM, 33.8% inhibition); Nocardia asteroides [Kataoka 1992]
- NH2OH*HCl (1 mM, 71.9% inhibition); Nocardia asteroides [Kataoka 1992]
- PCMB (1 mM, 41.0% inhibition); Nocardia asteroides [Kataoka 1992]
- riboflavin (1 mM, 74.9% inhibition); Nocardia asteroides [Kataoka 1992]
- Semicarbazide (1 mM, 23.1% inhibition); Nocardia asteroides [Kataoka 1992]

KM:
- 26.8 mM for (R)-pantolactone; Nocardia asteroides [Kataoka 1992]

Localisation:
- membrane (bound); Nocardia asteroides [Kataoka 1992]

Post-translational modification:
- no glycoprotein; Nocardia asteroides [Kataoka 1992]

Subunits:
- x * 42000, SDS-PAGE of enzyme treated with 2-mercaptoethanol; Nocardia asteroides [Kataoka 1992]

Molecular weight:
- 42000 Da (x * 42000, SDS-PAGE of enzyme treated with 2-mercaptoethanol); Nocardia asteroides [Kataoka 1992]
- 600000 Da (above 600000 Da, HPLC gel filtration); Nocardia asteroides [Kataoka 1992]

pH optimum:
- 9-9.5; Nocardia asteroides [Kataoka 1992]

Temperature optimum:
- 40 °C; Nocardia asteroides [Kataoka 1992]

Temperature range:
- 25-45 °C (about 20% of maximal activity at 25°C and 45°C); Nocardia asteroides [Kataoka 1992]

Thermal stability:
- 30 °C (pH 9.0-10.0, 30 min, stable); Nocardia asteroides [Kataoka 1992]
- 35 °C (pH 7.0, 10 min, stable below); Nocardia asteroides [Kataoka 1992]
- 45 °C (pH 7.0, 10 min, 43.1% loss of activity); Nocardia asteroides [Kataoka 1992]

Stability:
- Brij35 stabilizes; Nocardia asteroides [Kataoka 1992]
- some stabilization by glycerol and ethylene glycol; Nocardia asteroides [Kataoka 1992]

Storage:
- 4°C, pH 7.4, 0.1 U/ml enzyme, 0.01 M Tris-HCl, 0.1 mM dithiothreitol, 0.5% Brij35, 2.9% loss of activity after 2 weeks; Nocardia asteroides [Kataoka 1992]

References:
[Kataoka 1992] Kataoka, M.; Shimizu, S.; Yamada, H. Purification and characterization of a novel FMN-dependent enzyme. Membrane-bound L-(+)-pantoyl lactone dehydrogenase from Nocardia asteroides (1992), Eur. J. Biochem., 204, 799-806.